Relations of Homo sapiens THAP12 in Comparative Toxicogenomics Database, through Pathway Commons
Gene-to-gene relations here were derived automatically, often by joining two papers through a shared chemical. They need not mean that one gene acts on the other.

THAP12 is affected by CGP 52608 [PMID 28238834]; FR900359 [PMID 37730182]; all-trans-retinoic acid [PMID 33167477]; aristolochic acid A [PMID 33212167]; atrazine [PMID 22378314]; benzo[a]pyrene [PMID 27901495]; dicrotophos [PMID 28302478]; doxorubicin [PMID 29803840]; ethanol [PMID 29432896]; glycidyl methacrylate [PMID 36641056]; methyl methanesulfonate [PMID 23649840]; sunitinib [PMID 31533062]; valproic acid [PMID 23179753, 27188386].
THAP12 is in a complex with RORA.